Organism: Escherichia coli (strain SE11)

Member: Phosphomethylpyrimidine synthase, gene thiC (ECSE_4282), UniProt B6I5K5, EC 4.1.99.17
  5-amino-1-(5-phospho-beta-D-ribosyl)imidazole + S-adenosyl-L-methionine = 4-amino-2-methyl-5-(phosphooxymethyl)pyrimidine + CO + 5'-deoxyadenosine + formate + L-methionine + 3 H(+) [RHEA:24840]
  Cofactors: [4Fe-4S] cluster
  Function: Catalyzes the synthesis of the hydroxymethylpyrimidine phosphate (HMP-P) moiety of thiamine from aminoimidazole ribotide (AIR) in a radical S-adenosyl-L-methionine (SAM)-dependent reaction.
  Evidence for the pathway: by sequence model
Member: Thiazole synthase, gene thiG (ECSE_4278), UniProt B6I5K1, EC 2.8.1.10
  [ThiS sulfur-carrier protein]-C-terminal-Gly-aminoethanethioate + 2-iminoacetate + 1-deoxy-D-xylulose 5-phosphate = [ThiS sulfur-carrier protein]-C-terminal Gly-Gly + 2-[(2R,5Z)-2-carboxy-4-methylthiazol-5(2H)-ylidene]ethyl phosphate + 2 H2O + H(+) [RHEA:26297]
  Location: Cytoplasm
  Evidence for the pathway: by sequence model
Member: tRNA sulfurtransferase, gene thiI (ECSE_0445), UniProt B6HZM6, EC 2.8.1.4
  [ThiI sulfur-carrier protein]-S-sulfanyl-L-cysteine + a uridine in tRNA + 2 reduced [2Fe-2S]-[ferredoxin] + ATP + H(+) = [ThiI sulfur-carrier protein]-L-cysteine + a 4-thiouridine in tRNA + 2 oxidized [2Fe-2S]-[ferredoxin] + AMP + diphosphate [RHEA:24176]
  [ThiS sulfur-carrier protein]-C-terminal Gly-Gly-AMP + S-sulfanyl-L-cysteinyl-[cysteine desulfurase] + AH2 = [ThiS sulfur-carrier protein]-C-terminal-Gly-aminoethanethioate + L-cysteinyl-[cysteine desulfurase] + A + AMP + 2 H(+) [RHEA:43340]
  Location: Cytoplasm
  Function: Catalyzes the ATP-dependent transfer of a sulfur to tRNA to produce 4-thiouridine in position 8 of tRNAs, which functions as a near-UV photosensor. Also catalyzes the transfer of sulfur to the sulfur carrier protein ThiS, forming ThiS-thiocarboxylate. This is a step in the synthesis of thiazole, in the thiamine biosynthesis pathway. The sulfur is donated as persulfide by IscS.
  Evidence for the pathway: by sequence model

Sub-pathway: 4-methyl-5-(2-phosphoethyl)-thiazole from 5-(2-hydroxyethyl)-4-methylthiazole
Step 1 of 1: Hydroxyethylthiazole kinase, gene thiM (ECSE_2373), UniProt B6HYU5, EC 2.7.1.50
  5-(2-hydroxyethyl)-4-methylthiazole + ATP = 4-methyl-5-(2-phosphooxyethyl)-thiazole + ADP + H(+) [RHEA:24212]
  Cofactors: Mg(2+)
  Function: Catalyzes the phosphorylation of the hydroxyl group of 4-methyl-5-beta-hydroxyethylthiazole (THZ).
  Evidence for the pathway: by sequence model

Sub-pathway: thiamine phosphate from 4-amino-2-methyl-5-diphosphomethylpyrimidine and 4-methyl-5-(2-phosphoethyl)-thiazole
Step 1 of 1: Thiamine-phosphate synthase, gene thiE (ECSE_4281), UniProt B6I5K4, EC 2.5.1.3
  2-[(2R,5Z)-2-carboxy-4-methylthiazol-5(2H)-ylidene]ethyl phosphate + 4-amino-2-methyl-5-(diphosphooxymethyl)pyrimidine + 2 H(+) = thiamine phosphate + CO2 + diphosphate [RHEA:47844]
  2-(2-carboxy-4-methylthiazol-5-yl)ethyl phosphate + 4-amino-2-methyl-5-(diphosphooxymethyl)pyrimidine + 2 H(+) = thiamine phosphate + CO2 + diphosphate [RHEA:47848]
  4-methyl-5-(2-phosphooxyethyl)-thiazole + 4-amino-2-methyl-5-(diphosphooxymethyl)pyrimidine + H(+) = thiamine phosphate + diphosphate [RHEA:22328]
  Cofactors: Mg(2+)
  Function: Condenses 4-methyl-5-(beta-hydroxyethyl)thiazole monophosphate (THZ-P) and 2-methyl-4-amino-5-hydroxymethyl pyrimidine pyrophosphate (HMP-PP) to form thiamine monophosphate (TMP).
  Evidence for the pathway: by sequence model

Pathway: thiamine diphosphate biosynthesis (cofactor biosynthesis) in Escherichia coli (strain SE11).
